Pathway figure: Traditional Chinese Medicine in Treatment of Metabolic Syndrome.
Paper: Traditional Chinese Medicine in Treatment of Metabolic Syndrome. Jun Yin, et al. Endocr Metab Immune Disord Drug Targets. ;8(2):99-111. PMC2467395, Fig. 2
Possible Homo sapiens genes, matched automatically to the figure's text: NPY, RELB, RELA, REL, SLC2A4, NFKB1, NFKB2, MAPK10, MAPK8, CD36, MAPK9, NFKBIA

Caption: Ginseng is able to improve glucose metabolism through multiple pathways: 1) Glucose disposal is increased partially due to activation of insulin signaling pathway and GLUT4 translocation by ginseng; 2) Ginseng is able to suppress food intake through inhibition of NPY expression in hypothalamus; 3) Physical activity is increased with ginseng through improvement of mood and psychophysical performance; 4) Fat composition and body weight are reduced partially related to up-regulation of thermogenesis and energy expenditure; 5) Antioxidant and anti-inflammation of ginseng may be involved in the mechanisms of insulin sensitization; 6) Ginseng protects islet function through antioxidant and inhibition of β cell apoptosis.
